EC 3.5.1.19: nicotinamidase (BRENDA) (part 3 of 5)
Reaction: nicotinamide + H2O = nicotinate + NH3

kcat:
- 0.0005 s-1 for nicotinamide (kcat below 0.0005 s-1, mutant enzyme C167A, in 50 mM sodium phosphate (pH 7.5), at 25°C); Saccharomyces cerevisiae [Smith 2012]
- 0.0006 s-1 for nicotinamide (mutant enzyme D8E, in 50 mM sodium phosphate (pH 7.5), at 25°C); Saccharomyces cerevisiae [Smith 2012]
- 0.0009 s-1 for nicotinamide (mutant enzyme D8A, in 50 mM sodium phosphate (pH 7.5), at 25°C); Saccharomyces cerevisiae [Smith 2012]
- 0.0009 s-1 for nicotinamide (mutant enzyme D8N, in 50 mM sodium phosphate (pH 7.5), at 25°C); Saccharomyces cerevisiae [Smith 2012]
- 0.0009 s-1 for nicotinamide (mutant enzyme K122R, in 50 mM sodium phosphate (pH 7.5), at 25°C); Saccharomyces cerevisiae [Smith 2012]
- 0.003 s-1 for nicotinamide (wild type enzyme, in 100 mM phosphate buffer, pH 7.3 at 25°C); Borreliella burgdorferi [French 2010a]
- 0.007 s-1 for nicotinamide (mutant enzyme D51A, in 50 mM sodium phosphate (pH 7.5), at 25°C); Saccharomyces cerevisiae [Smith 2012]
- 0.0088 s-1 for Benzamide (wild type enzyme, in 50 mM sodium phosphate (pH 7.5), at 25°C); Saccharomyces cerevisiae [Smith 2012]
- 0.014 s-1 for nicotinamide (mutant enzyme H53A, in 50 mM sodium phosphate (pH 7.5), at 25°C); Saccharomyces cerevisiae [Smith 2012]
- 0.02 s-1 for nicotinamide (mutant enzyme H94A, in 50 mM sodium phosphate (pH 7.5), at 25°C); Saccharomyces cerevisiae [Smith 2012]
- 0.044 s-1 for nicotinamide (mutant enzyme K122A, in 50 mM sodium phosphate (pH 7.5), at 25°C); Saccharomyces cerevisiae [Smith 2012]
- 0.05 s-1 for ethyl nicotinate (recombinant mutant Q96K, pH 7.3, 37°C); Oceanobacillus iheyensis [Sanchez-Carron 2013]
- 0.064 s-1 for nicotinamide (mutant enzyme D51N, in 50 mM sodium phosphate (pH 7.5), at 25°C); Saccharomyces cerevisiae [Smith 2012]
- 0.1 s-1 for ethyl nicotinate (recombinant wild-type enzyme, pH 7.3, 37°C); Oceanobacillus iheyensis [Sanchez-Carron 2013]
- 0.1 s-1 for ethylnicotinate (37°C, pH 7.3, mutant enzyme H75E); uncultured Acidobacteria bacterium [Zapata-Perez 2017]
- 0.1 s-1 for Pyrazinamide (mutant enzyme H57D, in 100 mM HEPES at pH 8.0 and 25°C); Mycobacterium tuberculosis [Seiner 2010]
- 0.14 s-1 for ethyl nicotinate (recombinant mutant C133A, pH 7.3, 37°C); Oceanobacillus iheyensis [Sanchez-Carron 2013]
- 0.17 s-1 for methyl nicotinate (recombinant mutant Q96K, pH 7.3, 37°C); Oceanobacillus iheyensis [Sanchez-Carron 2013]
- 0.19 s-1 for ethyl nicotinate (recombinant mutant Q96A, pH 7.3, 37°C); Oceanobacillus iheyensis [Sanchez-Carron 2013]
- 0.2 s-1 for ethylnicotinate (37°C, pH 7.3, mutant enzyme H75S); uncultured Acidobacteria bacterium [Zapata-Perez 2017]
- 0.2 s-1 for ethylnicotinate (37°C, pH 7.3, mutant enzyme W83F); uncultured Acidobacteria bacterium [Zapata-Perez 2017]
- 0.28 s-1 for nicotinamide (wild type enzyme isoform PNC2, in 100 mM phosphate buffer, pH 7.3 at 25°C); Caenorhabditis elegans [French 2010a]
- 0.3 s-1 for ethylnicotinate (37°C, pH 7.3, mutant enzyme A151C); uncultured Acidobacteria bacterium [Zapata-Perez 2017]
- 0.3 s-1 for nicotinamide (wild type enzyme, in 100 mM phosphate buffer, pH 7.3 at 25°C); Plasmodium falciparum [French 2010a]
- 0.32 s-1 for methyl nicotinate (recombinant wild-type enzyme, pH 7.3, 37°C); Oceanobacillus iheyensis [Sanchez-Carron 2013]
- 0.43 s-1 for Pyrazinamide (recombinant mutant E65H, pH 7.3, 37°C); Oceanobacillus iheyensis [Sanchez-Carron 2013]
- 0.45 s-1 for Pyrazinamide (recombinant mutant Q96K, pH 7.3, 37°C); Oceanobacillus iheyensis [Sanchez-Carron 2013]
- 0.5 s-1 for nicotinamide (mutant enzyme H57D, in 100 mM HEPES at pH 8.0 and 25°C); Mycobacterium tuberculosis [Seiner 2010]
- 0.6 s-1 for methyl nicotinate (recombinant mutant Q96A, pH 7.3, 37°C); Oceanobacillus iheyensis [Sanchez-Carron 2013]
- 0.69 s-1 for nicotinamide (wild type enzyme, in 50 mM sodium phosphate (pH 7.5), at 25°C); Saccharomyces cerevisiae [Smith 2012]
- 0.93 s-1 for nicotinamide; Arabidopsis thaliana [Wang 2007]
- 1.02 s-1 for methyl nicotinate (recombinant mutant C133A, pH 7.3, 37°C); Oceanobacillus iheyensis [Sanchez-Carron 2013]
- 1.1 s-1 for ethylnicotinate (pH 7.3, temperature not specified in the publication); unidentified [Zapata-Perez 2016]
- 1.3 s-1 for Pyrazinamide (37°C, pH 7.3, mutant enzyme H75S); uncultured Acidobacteria bacterium [Zapata-Perez 2017]
- 1.61 s-1 for Pyrazinamide (recombinant mutant Q96A, pH 7.3, 37°C); Oceanobacillus iheyensis [Sanchez-Carron 2013]
- 1.75 s-1 for 5-Methylnicotinamide (wild type enzyme, in 50 mM sodium phosphate (pH 7.5), at 25°C); Saccharomyces cerevisiae [Smith 2012]
- 1.9 s-1 for methylnicotinate (37°C, pH 7.3, mutant enzyme H75S); uncultured Acidobacteria bacterium [Zapata-Perez 2017]
- 10.2 s-1 for nicotinamide (37°C, pH 7.3, mutant enzyme H75E); uncultured Acidobacteria bacterium [Zapata-Perez 2017]
- 11.65 s-1 for nicotinamide (recombinant wild-type enzyme, pH 7.3, 37°C); Oceanobacillus iheyensis [Sanchez-Carron 2013]
- 12.4 s-1 for 5-Methylnicotinamide (37°C, pH 7.3, mutant enzyme H75S); uncultured Acidobacteria bacterium [Zapata-Perez 2017]
- 12.5 s-1 for nicotinamide (37°C, pH 7.3, mutant enzyme H75S); uncultured Acidobacteria bacterium [Zapata-Perez 2017]
- 13.6 s-1 for nicotinamide (recombinant mutant C133A, pH 7.3, 37°C); Oceanobacillus iheyensis [Sanchez-Carron 2013]
- 13.7 s-1 for 5-Methylnicotinamide (37°C, pH 7.3, mutant enzyme W83F); uncultured Acidobacteria bacterium [Zapata-Perez 2017]
- 135.7 s-1 for Pyrazinamide (pH 7.5, 60°C); Acidilobus saccharovorans [Stekhanova 2014b]
- 15.5 s-1 for nicotinamide (37°C, pH 7.3, mutant enzyme W83F); uncultured Acidobacteria bacterium [Zapata-Perez 2017]
- 15.9 s-1 for 5-methyl nicotinamide (recombinant mutant Q96A, pH 7.3, 37°C); Oceanobacillus iheyensis [Sanchez-Carron 2013]
- 16.05 s-1 for nicotinamide (recombinant mutant Q96A, pH 7.3, 37°C); Oceanobacillus iheyensis [Sanchez-Carron 2013]
- 18.7 s-1 for Pyrazinamide (37°C, pH 7.3, wild-type enzyme); uncultured Acidobacteria bacterium [Zapata-Perez 2017]
- 2.1 s-1 for nicotinamide (wild type enzyme, in 100 mM phosphate buffer, pH 7.3 at 25°C); Streptococcus pneumoniae [French 2010a]
- 2.16 s-1 for 5-methyl nicotinamide (recombinant mutant Q96K, pH 7.3, 37°C); Oceanobacillus iheyensis [Sanchez-Carron 2013]
- 2.37 s-1 for nicotinamide (recombinant mutant Q96K, pH 7.3, 37°C); Oceanobacillus iheyensis [Sanchez-Carron 2013]
- 2.56 s-1 for Pyrazinamide (wild type enzyme, in 50 mM sodium phosphate (pH 7.5), at 25°C); Saccharomyces cerevisiae [Smith 2012]
- 2.6 s-1 for Pyrazinamide (recombinant wild-type enzyme, pH 7.3, 37°C); Oceanobacillus iheyensis [Sanchez-Carron 2013]
- 22.7 s-1 for nicotinamide (37°C, pH 7.3, wild-type enzyme); uncultured Acidobacteria bacterium [Zapata-Perez 2017]
- 3.1 s-1 for nicotinamide (wild type enzyme isoform PNC1, in 100 mM phosphate buffer, pH 7.3 at 25°C); Caenorhabditis elegans [French 2010a]
- 3.1 s-1 for nicotinamide (wild type enzyme, in 100 mM HEPES at pH 8.0 and 25°C); Mycobacterium tuberculosis [Seiner 2010]
- 3.1 s-1 for Pyrazinamide (37°C, pH 7.3, mutant enzyme W83F); uncultured Acidobacteria bacterium [Zapata-Perez 2017]
- 3.31 s-1 for Pyrazinamide (recombinant mutant C133A, pH 7.3, 37°C); Oceanobacillus iheyensis [Sanchez-Carron 2013]
- 3.5 s-1 for Pyrazinamide (37°C, pH 7.3, mutant enzyme H75E); uncultured Acidobacteria bacterium [Zapata-Perez 2017]
- 3.7 s-1 for ethylnicotinate (37°C, pH 7.3, wild-type enzyme); uncultured Acidobacteria bacterium [Zapata-Perez 2017]
- 3.8 s-1 for nicotinamide (wild type enzyme, in 100 mM phosphate buffer, pH 7.3 at 25°C); Saccharomyces cerevisiae [French 2010a]
- 3.8 s-1 for Pyrazinamide (wild type enzyme, in 100 mM HEPES at pH 8.0 and 25°C); Mycobacterium tuberculosis [Seiner 2010]
- 3.94 s-1 for Pyrazinamide (recombinant mutant F68W, pH 7.3, 37°C); Oceanobacillus iheyensis [Sanchez-Carron 2013]
- 4.3 s-1 for methylnicotinate (37°C, pH 7.3, mutant enzyme A151C); uncultured Acidobacteria bacterium [Zapata-Perez 2017]
- 4.9 s-1 for 5-Methylnicotinamide (37°C, pH 7.3, mutant enzyme H75E); uncultured Acidobacteria bacterium [Zapata-Perez 2017]
- 4.9 s-1 for methylnicotinate (37°C, pH 7.3, mutant enzyme W83F); uncultured Acidobacteria bacterium [Zapata-Perez 2017]
- 43.7 s-1 for 5-Methylnicotinamide (37°C, pH 7.3, wild-type enzyme); uncultured Acidobacteria bacterium [Zapata-Perez 2017]
- 5 s-1 for nicotinamide (pH 7.3, temperature not specified in the publication); unidentified [Zapata-Perez 2016]
- 5.1 s-1 for 5-methyl nicotinamide (recombinant wild-type enzyme, pH 7.3, 37°C); Oceanobacillus iheyensis [Sanchez-Carron 2013]
- 5.1 s-1 for nicotinamide (37°C, pH 7.3, mutant enzyme A151C); uncultured Acidobacteria bacterium [Zapata-Perez 2017]
- 5.21 s-1 for Pyrazinamide (recombinant mutant F68W/C133A, pH 7.3, 37°C); Oceanobacillus iheyensis [Sanchez-Carron 2013]
- 5.63 s-1 for nicotinamide (recombinant mutant E65H, pH 7.3, 37°C); Oceanobacillus iheyensis [Sanchez-Carron 2013]
- 5.8 s-1 for methylnicotinate (37°C, pH 7.3, mutant enzyme H75E); uncultured Acidobacteria bacterium [Zapata-Perez 2017]
- 50 s-1 for nicotinamide (pH and temperature not specified in the publication); Thermus thermophilus [Taniguchi 2017]
- 54.5 s-1 for methylnicotinate (37°C, pH 7.3, wild-type enzyme); uncultured Acidobacteria bacterium [Zapata-Perez 2017]
- 7 s-1 for methylnicotinate (pH 7.3, temperature not specified in the publication); unidentified [Zapata-Perez 2016]
- 7.09 s-1 for 5-methyl nicotinamide (recombinant mutant C133A, pH 7.3, 37°C); Oceanobacillus iheyensis [Sanchez-Carron 2013]
- 7.2 s-1 for Pyrazinamide (pH 7.3, temperature not specified in the publication); unidentified [Zapata-Perez 2016]
- 7.5 s-1 for Pyrazinamide (37°C, pH 7.3, mutant enzyme A151C); uncultured Acidobacteria bacterium [Zapata-Perez 2017]
- 76.9 s-1 for nicotinamide (pH 7.5, 60°C); Acidilobus saccharovorans [Stekhanova 2014b]
- 76.9 s-1 for nicotinamide (pH and temperature not specified in the publication); Acidilobus saccharovorans [Stekhanova 2014a]
- 8.2 s-1 for 5-Methylnicotinamide (pH 7.3, temperature not specified in the publication); unidentified [Zapata-Perez 2016]
- 8.79 s-1 for nicotinamide (recombinant mutant F68W, pH 7.3, 37°C); Oceanobacillus iheyensis [Sanchez-Carron 2013]
- 9.6 s-1 for 5-Methylnicotinamide (37°C, pH 7.3, mutant enzyme A151C); uncultured Acidobacteria bacterium [Zapata-Perez 2017]
- 9.82 s-1 for nicotinamide (recombinant mutant F68W/C133A, pH 7.3, 37°C); Oceanobacillus iheyensis [Sanchez-Carron 2013]

kcat/KM:
- 0.0086 mM-1 s-1 for 1-methylnicotinamide (wild type enzyme, in 50 mM sodium phosphate (pH 7.5), at 25°C); Saccharomyces cerevisiae [Smith 2012]
- 0.0096 mM-1 s-1 for nicotinamide (wild type enzyme, in 50 mM sodium phosphate (pH 7.5), at 25°C); Saccharomyces cerevisiae [Smith 2012]
- 0.025 mM-1 s-1 for Benzamide (wild type enzyme, in 50 mM sodium phosphate (pH 7.5), at 25°C); Saccharomyces cerevisiae [Smith 2012]
- 0.05 mM-1 s-1 for ethyl nicotinate (recombinant mutant Q96K, pH 7.3, 37°C); Oceanobacillus iheyensis [Sanchez-Carron 2013]
- 0.05 mM-1 s-1 for Thionicotinamide (wild type enzyme, in 50 mM sodium phosphate (pH 7.5), at 25°C); Saccharomyces cerevisiae [Smith 2012]
- 0.061 mM-1 s-1 for 5-Methylnicotinamide (wild type enzyme, in 50 mM sodium phosphate (pH 7.5), at 25°C); Saccharomyces cerevisiae [Smith 2012]
- 0.1 mM-1 s-1 for ethyl nicotinate (recombinant wild-type enzyme, pH 7.3, 37°C); Oceanobacillus iheyensis [Sanchez-Carron 2013]
- 0.1 mM-1 s-1 for ethylnicotinate (37°C, pH 7.3, mutant enzyme W83F); uncultured Acidobacteria bacterium [Zapata-Perez 2017]
- 0.13 mM-1 s-1 for ethyl nicotinate (recombinant mutant Q96A, pH 7.3, 37°C); Oceanobacillus iheyensis [Sanchez-Carron 2013]
- 0.157 mM-1 s-1 for Pyrazinamide (wild type enzyme, in 50 mM sodium phosphate (pH 7.5), at 25°C); Saccharomyces cerevisiae [Smith 2012]
- 0.2 mM-1 s-1 for ethylnicotinate (37°C, pH 7.3, mutant enzyme H75E); uncultured Acidobacteria bacterium [Zapata-Perez 2017]
- 0.2 mM-1 s-1 for ethylnicotinate (37°C, pH 7.3, mutant enzyme H75S); uncultured Acidobacteria bacterium [Zapata-Perez 2017]
- 0.3 mM-1 s-1 for ethylnicotinate (37°C, pH 7.3, mutant enzyme A151C); uncultured Acidobacteria bacterium [Zapata-Perez 2017]
- 0.31 mM-1 s-1 for methyl nicotinate (recombinant wild-type enzyme, pH 7.3, 37°C); Oceanobacillus iheyensis [Sanchez-Carron 2013]
- 0.35 mM-1 s-1 for Benzamide (wild type enzyme, in 50 mM sodium phosphate (pH 7.5), at 25°C); Saccharomyces cerevisiae [Smith 2012]
- 0.38 mM-1 s-1 for methyl nicotinate (recombinant mutant Q96K, pH 7.3, 37°C); Oceanobacillus iheyensis [Sanchez-Carron 2013]
- 0.39 mM-1 s-1 for Pyrazinamide (recombinant mutant Q96K, pH 7.3, 37°C); Oceanobacillus iheyensis [Sanchez-Carron 2013]
- 0.41 mM-1 s-1 for ethyl nicotinate (recombinant mutant C133A, pH 7.3, 37°C); Oceanobacillus iheyensis [Sanchez-Carron 2013]
- 0.52 mM-1 s-1 for Pyrazinamide (recombinant mutant E65H, pH 7.3, 37°C); Oceanobacillus iheyensis [Sanchez-Carron 2013]
- 1 mM-1 s-1 for ethylnicotinate (pH 7.3, temperature not specified in the publication); unidentified [Zapata-Perez 2016]
- 1.1 mM-1 s-1 for Pyrazinamide (37°C, pH 7.3, mutant enzyme W83F); uncultured Acidobacteria bacterium [Zapata-Perez 2017]
- 1.14 mM-1 s-1 for methyl nicotinate (recombinant mutant C133A, pH 7.3, 37°C); Oceanobacillus iheyensis [Sanchez-Carron 2013]
- 1.17 mM-1 s-1 for methyl nicotinate (recombinant mutant Q96A, pH 7.3, 37°C); Oceanobacillus iheyensis [Sanchez-Carron 2013]
- 1.34 mM-1 s-1 for Pyrazinamide (recombinant mutant Q96A, pH 7.3, 37°C); Oceanobacillus iheyensis [Sanchez-Carron 2013]
- 1.4 mM-1 s-1 for methylnicotinate (37°C, pH 7.3, mutant enzyme W83F); uncultured Acidobacteria bacterium [Zapata-Perez 2017]
- 102 mM-1 s-1 for nicotinamide (pH 7.3, temperature not specified in the publication); unidentified [Zapata-Perez 2016]
- 11.07 mM-1 s-1 for 5-methyl nicotinamide (recombinant mutant C133A, pH 7.3, 37°C); Oceanobacillus iheyensis [Sanchez-Carron 2013]
- 13 mM-1 s-1 for Pyrazinamide (wild type enzyme, in 100 mM HEPES at pH 8.0 and 25°C); Mycobacterium tuberculosis [Seiner 2010]
- 14.1 mM-1 s-1 for methylnicotinate (37°C, pH 7.3, mutant enzyme H75E); uncultured Acidobacteria bacterium [Zapata-Perez 2017]
- 16 mM-1 s-1 for Pyrazinamide (wild type enzyme, in 50 mM sodium phosphate (pH 7.5), at 25°C); Saccharomyces cerevisiae [Smith 2012]
- 18.5 mM-1 s-1 for 5-Methylnicotinamide (37°C, pH 7.3, mutant enzyme W83F); uncultured Acidobacteria bacterium [Zapata-Perez 2017]
- 18.9 mM-1 s-1 for 5-Methylnicotinamide (pH 7.3, temperature not specified in the publication); unidentified [Zapata-Perez 2016]
- 189.2 mM-1 s-1 for nicotinamide (37°C, pH 7.3, wild-type enzyme); uncultured Acidobacteria bacterium [Zapata-Perez 2017]
- 19.7 mM-1 s-1 for methylnicotinate (pH 7.3, temperature not specified in the publication); unidentified [Zapata-Perez 2016]
- 2.2 mM-1 s-1 for nicotinamide (mutant enzyme H53A, in 50 mM sodium phosphate (pH 7.5), at 25°C); Saccharomyces cerevisiae [Smith 2012]
- 2.2 mM-1 s-1 for Pyrazinamide (37°C, pH 7.3, mutant enzyme H75S); uncultured Acidobacteria bacterium [Zapata-Perez 2017]
- 2.8 mM-1 s-1 for ethylnicotinate (37°C, pH 7.3, wild-type enzyme); uncultured Acidobacteria bacterium [Zapata-Perez 2017]
- 2.8 mM-1 s-1 for methylnicotinate (37°C, pH 7.3, mutant enzyme H75S); uncultured Acidobacteria bacterium [Zapata-Perez 2017]
- 20.5 mM-1 s-1 for methylnicotinate (37°C, pH 7.3, mutant enzyme A151C); uncultured Acidobacteria bacterium [Zapata-Perez 2017]
- 220 mM-1 s-1 for nicotinamide (wild type enzyme, in 100 mM HEPES at pH 8.0 and 25°C); Mycobacterium tuberculosis [Seiner 2010]
- 29 mM-1 s-1 for 5-Methylnicotinamide (wild type enzyme, in 50 mM sodium phosphate (pH 7.5), at 25°C); Saccharomyces cerevisiae [Smith 2012]
- 29.04 mM-1 s-1 for 5-methyl nicotinamide (recombinant mutant Q96A, pH 7.3, 37°C); Oceanobacillus iheyensis [Sanchez-Carron 2013]
- 3.2 mM-1 s-1 for Pyrazinamide (recombinant wild-type enzyme, pH 7.3, 37°C); Oceanobacillus iheyensis [Sanchez-Carron 2013]
- 3.4 mM-1 s-1 for 5-methyl nicotinamide (recombinant mutant Q96K, pH 7.3, 37°C); Oceanobacillus iheyensis [Sanchez-Carron 2013]
- 3000 mM-1 s-1 for nicotinamide (pH and temperature not specified in the publication); Thermus thermophilus [Taniguchi 2017]
- 331 mM-1 s-1 for Pyrazinamide (pH 7.5, 60°C); Acidilobus saccharovorans [Stekhanova 2014b]
- 34 mM-1 s-1 for nicotinamide (recombinant mutant C133A, pH 7.3, 37°C); Oceanobacillus iheyensis [Sanchez-Carron 2013]
- 34.1 mM-1 s-1 for Pyrazinamide (37°C, pH 7.3, mutant enzyme A151C); uncultured Acidobacteria bacterium [Zapata-Perez 2017]
- 35 mM-1 s-1 for 5-Methylnicotinamide (37°C, pH 7.3, mutant enzyme H75E); uncultured Acidobacteria bacterium [Zapata-Perez 2017]
- 35 mM-1 s-1 for nicotinamide (kcat/Km above 35 (1/sec*mM), mutant enzyme D51N, in 50 mM sodium phosphate (pH 7.5), at 25°C); Saccharomyces cerevisiae [Smith 2012]
- 37 mM-1 s-1 for nicotinamide (mutant enzyme H57D, in 100 mM HEPES at pH 8.0 and 25°C); Mycobacterium tuberculosis [Seiner 2010]
- 39.7 mM-1 s-1 for nicotinamide (37°C, pH 7.3, mutant enzyme W83F); uncultured Acidobacteria bacterium [Zapata-Perez 2017]
- 4.15 mM-1 s-1 for nicotinamide (recombinant mutant Q96K, pH 7.3, 37°C); Oceanobacillus iheyensis [Sanchez-Carron 2013]
- 40.1 mM-1 s-1 for 5-Methylnicotinamide (37°C, pH 7.3, wild-type enzyme); uncultured Acidobacteria bacterium [Zapata-Perez 2017]
- 42.65 mM-1 s-1 for nicotinamide (recombinant mutant E65H, pH 7.3, 37°C); Oceanobacillus iheyensis [Sanchez-Carron 2013]
- 427 mM-1 s-1 for nicotinamide (pH 7.5, 60°C); Acidilobus saccharovorans [Stekhanova 2014b]
- 427 mM-1 s-1 for nicotinamide (pH and temperature not specified in the publication); Acidilobus saccharovorans [Stekhanova 2014a]
- 43.48 mM-1 s-1 for nicotinamide (recombinant wild-type enzyme, pH 7.3, 37°C); Oceanobacillus iheyensis [Sanchez-Carron 2013]
- 44.59 mM-1 s-1 for nicotinamide (recombinant mutant Q96A, pH 7.3, 37°C); Oceanobacillus iheyensis [Sanchez-Carron 2013]
- 45.7 mM-1 s-1 for 5-Methylnicotinamide (37°C, pH 7.3, mutant enzyme A151C); uncultured Acidobacteria bacterium [Zapata-Perez 2017]
- 5.2 mM-1 s-1 for Pyrazinamide (37°C, pH 7.3, mutant enzyme H75E); uncultured Acidobacteria bacterium [Zapata-Perez 2017]
- 50.5 mM-1 s-1 for methylnicotinate (37°C, pH 7.3, wild-type enzyme); uncultured Acidobacteria bacterium [Zapata-Perez 2017]
- 51 mM-1 s-1 for nicotinamide (37°C, pH 7.3, mutant enzyme A151C); uncultured Acidobacteria bacterium [Zapata-Perez 2017]
- 52.01 mM-1 s-1 for nicotinamide (recombinant mutant F68W, pH 7.3, 37°C); Oceanobacillus iheyensis [Sanchez-Carron 2013]
- 52.8 mM-1 s-1 for nicotinamide (recombinant mutant F68W/C133A, pH 7.3, 37°C); Oceanobacillus iheyensis [Sanchez-Carron 2013]
- 53.9 mM-1 s-1 for 5-Methylnicotinamide (37°C, pH 7.3, mutant enzyme H75S); uncultured Acidobacteria bacterium [Zapata-Perez 2017]
- 54.3 mM-1 s-1 for nicotinamide (37°C, pH 7.3, mutant enzyme H75S); uncultured Acidobacteria bacterium [Zapata-Perez 2017]
- 56.7 mM-1 s-1 for Pyrazinamide (37°C, pH 7.3, wild-type enzyme); uncultured Acidobacteria bacterium [Zapata-Perez 2017]
- 6.2 mM-1 s-1 for Pyrazinamide (mutant enzyme H57D, in 100 mM HEPES at pH 8.0 and 25°C); Mycobacterium tuberculosis [Seiner 2010]
- 6.28 mM-1 s-1 for Pyrazinamide (recombinant mutant F68W/C133A, pH 7.3, 37°C); Oceanobacillus iheyensis [Sanchez-Carron 2013]
- 6.7 mM-1 s-1 for nicotinamide (kcat/Km above 6.7 (1/sec*mM), mutant enzyme K122A, in 50 mM sodium phosphate (pH 7.5), at 25°C); Saccharomyces cerevisiae [Smith 2012]
- 68 mM-1 s-1 for nicotinamide (37°C, pH 7.3, mutant enzyme H75E); uncultured Acidobacteria bacterium [Zapata-Perez 2017]
- 69.9 mM-1 s-1 for Pyrazinamide (pH 7.3, temperature not specified in the publication); unidentified [Zapata-Perez 2016]
- 7.4 mM-1 s-1 for nicotinamide (kcat/Km above 7.4 (1/sec*mM), mutant enzyme H94A, in 50 mM sodium phosphate (pH 7.5), at 25°C); Saccharomyces cerevisiae [Smith 2012]
- 7.5 mM-1 s-1 for 5-methyl nicotinamide (recombinant wild-type enzyme, pH 7.3, 37°C); Oceanobacillus iheyensis [Sanchez-Carron 2013]
- 7.9 mM-1 s-1 for Pyrazinamide (recombinant mutant F68W, pH 7.3, 37°C); Oceanobacillus iheyensis [Sanchez-Carron 2013]
- 72 mM-1 s-1 for nicotinamide (wild type enzyme, in 50 mM sodium phosphate (pH 7.5), at 25°C); Saccharomyces cerevisiae [Smith 2012]
- 8.3 mM-1 s-1 for nicotinamide (kcat/Km above 8.3 (1/sec*mM), mutant enzyme D51A, in 50 mM sodium phosphate (pH 7.5), at 25°C); Saccharomyces cerevisiae [Smith 2012]
- 9.19 mM-1 s-1 for Pyrazinamide (recombinant mutant C133A, pH 7.3, 37°C); Oceanobacillus iheyensis [Sanchez-Carron 2013]

Specific activity:
- 0.06 µmol/min/mg (purified recombinant mutant Q96K, pH 7.3, 37°C, substrate ethyl nicotinate); Oceanobacillus iheyensis [Sanchez-Carron 2013]
- 0.13 µmol/min/mg (purified recombinant wild-type enzyme, pH 7.3, 37°C, substrate ethyl nicotinate); Oceanobacillus iheyensis [Sanchez-Carron 2013]
- 0.175 µmol/min/mg; Saccharomyces cerevisiae [Yan 1987]
- 0.22 µmol/min/mg (purified recombinant mutant Q96A, pH 7.3, 37°C, substrate ethyl nicotinate); Oceanobacillus iheyensis [Sanchez-Carron 2013]
- 0.31 µmol/min/mg (purified recombinant mutant Q96K, pH 7.3, 37°C, substrate methyl nicotinate); Oceanobacillus iheyensis [Sanchez-Carron 2013]
- 0.34 µmol/min/mg (purified recombinant mutant C133A, pH 7.3, 37°C, substrate ethyl nicotinate); Oceanobacillus iheyensis [Sanchez-Carron 2013]
- 0.36 µmol/min/mg (purified recombinant mutant K104A, pH 7.3, 37°C, substrate nicotinamide); Oceanobacillus iheyensis [Sanchez-Carron 2013]
- 0.37 µmol/min/mg (purified recombinant mutant T12Q, pH 7.3, 37°C, substrate nicotinamide); Oceanobacillus iheyensis [Sanchez-Carron 2013]
- 0.45 µmol/min/mg (purified recombinant wild-type enzyme, pH 7.3, 37°C, substrate methyl nicotinate); Oceanobacillus iheyensis [Sanchez-Carron 2013]
- 0.46 µmol/min/mg (purified recombinant mutant Q96K, pH 7.3, 37°C, substrate pyrazinamide); Oceanobacillus iheyensis [Sanchez-Carron 2013]
- 0.7 µmol/min/mg (purified recombinant mutant E65H, pH 7.3, 37°C, substrate pyrazinamide); Oceanobacillus iheyensis [Sanchez-Carron 2013]
- 1.16 µmol/min/mg (purified recombinant mutant Q96A, pH 7.3, 37°C, substrate methyl nicotinate); Oceanobacillus iheyensis [Sanchez-Carron 2013]
- 1.4 µmol/min/mg (purified recombinant mutant C133A, pH 7.3, 37°C, substrate methyl nicotinate); Oceanobacillus iheyensis [Sanchez-Carron 2013]
- 1.8 µmol/min/mg (purified recombinant mutant Q96A, pH 7.3, 37°C, substrate pyrazinamide); Oceanobacillus iheyensis [Sanchez-Carron 2013]
- 11.74 µmol/min/mg (purified recombinant mutant C133A, pH 7.3, 37°C, substrate 5-methyl nicotinamide); Oceanobacillus iheyensis [Sanchez-Carron 2013]
- 13.5 µmol/min/mg (purified recombinant mutant E65H, pH 7.3, 37°C, substrate nicotinamide); Oceanobacillus iheyensis [Sanchez-Carron 2013]
- 17.5 µmol/min/mg (purified recombinant mutant C133A, pH 7.3, 37°C, substrate nicotinamide); Oceanobacillus iheyensis [Sanchez-Carron 2013]
- 19.97 µmol/min/mg (purified recombinant mutant F68W, pH 7.3, 37°C, substrate nicotinamide); Oceanobacillus iheyensis [Sanchez-Carron 2013]
- 2.17 µmol/min/mg; Flavobacterium peregrinum [Tanigawa 1972, Tanigawa 1980]
- 22.9 µmol/min/mg (purified recombinant mutant F68W/C133A, pH 7.3, 37°C, substrate nicotinamide); Oceanobacillus iheyensis [Sanchez-Carron 2013]
- 23.3-25 µmol/min/mg (purified recombinant wild-type enzyme, pH 7.3, 37°C, substrate nicotinamide); Oceanobacillus iheyensis [Sanchez-Carron 2013]
- 24.8 µmol/min/mg (purified recombinant mutant Q96A, pH 7.3, 37°C, substrate nicotinamide); Oceanobacillus iheyensis [Sanchez-Carron 2013]
- 27.2 µmol/min/mg; Escherichia coli [Pardee 1971]
- 28 µmol/min/mg (purified recombinant mutant Q96A, pH 7.3, 37°C, substrate 5-methyl nicotinamide); Oceanobacillus iheyensis [Sanchez-Carron 2013]
- 3.62 µmol/min/mg (purified recombinant wild-type enzyme, pH 7.3, 37°C, substrate pyrazinamide); Oceanobacillus iheyensis [Sanchez-Carron 2013]
- 3.96 µmol/min/mg (purified recombinant mutant Q96K, pH 7.3, 37°C, substrate 5-methyl nicotinamide); Oceanobacillus iheyensis [Sanchez-Carron 2013]
- 37.6 µmol/min/mg; Pseudomonas sp. [Kgayama 1990]
- 50.2 µmol/min/mg; Saccharomyces cerevisiae [Hu 2007]
- 59.4 µmol/min/mg; Saccharomyces cerevisiae [Hu 2007]
- 6.39 µmol/min/mg (purified recombinant mutant C133A, pH 7.3, 37°C, substrate pyrazinamide); Oceanobacillus iheyensis [Sanchez-Carron 2013]
- 7.43 µmol/min/mg (purified recombinant mutant F68W/C133A, pH 7.3, 37°C, substrate pyrazinamide); Oceanobacillus iheyensis [Sanchez-Carron 2013]
- 7.5 µmol/min/mg (purified recombinant mutant F68W, pH 7.3, 37°C, substrate pyrazinamide); Oceanobacillus iheyensis [Sanchez-Carron 2013]
- 8.7 µmol/min/mg (purified recombinant mutant Q96K, pH 7.3, 37°C, substrate nicotinamide); Oceanobacillus iheyensis [Sanchez-Carron 2013]
- 81.9 µmol/min/mg; Mycobacterium tuberculosis [Zhang 2008]
- 89.6 µmol/min/mg; Mycobacterium tuberculosis [Zhang 2008]
- 9.01 µmol/min/mg (purified recombinant wild-type enzyme, pH 7.3, 37°C, substrate 5-methyl nicotinamide); Oceanobacillus iheyensis [Sanchez-Carron 2013]

Function:
- a correlation between the limited detected expression patterns of the PNC-1a and b promoters and the function of PNC-1 in development is not obvious; Caenorhabditis elegans [Vrablik 2009]
- catalytic mechanism, substrate binding and roles of active site residues, quantum mechanics/molecular mechanics methods and modeling, overview. The polar protein environment has a significant effect in stabilizing reaction intermediates and in particular transition states; Streptococcus pneumoniae [Ion 2014]
- combined whole-cell high-throughput functional screening for identification of nicotinamidases/pyrazinamidases in metagenomic/polygenomic libraries, screening of mesophilic marine bacteria (MB) polygenomic library. Development of two whole-cell methods using the chemical property of one of the products formed in the enzymatic reaction (pyrazinoic or NA) to form colored complexes with stable iron salts, such as ammonium ferrous sulfate or sodium nitroprusside (SNP), optimization of the assay. A fosmid polygenomic expression library obtained from deep-sea mesophilic bacteria is screened, discovering several positive clones with the ammonium ferrous sulfate method. Quantitative rescreening with the SNP method allowing the finding of the first nicotinamidase with balanced catalytic efficiency toward NAM (nicotinamidase activity) and pyrazinamide (pyrazinamidase activity). PolyNic contains all the conserved catalytic triad residues of the cysteine-hydrolases family:a catalytic cysteine at position 150, an aspartate at position 25, and a lysine at position 111. Other residues important for substrate and metal binding are F30, L36, W83, A112, Y120, and V149; uncultured bacterium [Zapata-Perez 2016]
- protein conformational changes after ligand dissociation, molecular dynamics simulation methods are performed to investigate the unbinding process of nicotinamide using the enzyme's crystal structure, PDB ID 3O94, the C136S mutation in 3O94 is restored to the wild-type Cys residue; Streptococcus pneumoniae [Zhang 2012]
- protein conformational changes after ligand dissociation, molecular dynamics simulation methods are performed to investigate the unbinding process of nicotinamide using the enzyme's crystal structure. PDB ID 2WT9; Acinetobacter baumannii [Zhang 2012]
- structural modeling of the enzyme homodimer, docking study and molecular dynamics simulations, overview; Mycobacterium tuberculosis [Rueda 2014]
- two for residues involved in the catalysis (K104 and Q96), one for the fourth residue involved in metal binding (E65), one for the residue forming hydrogen bonds between the main and lateral chains (T12), one for the residue involved in the cis-peptide bond and in the formation of the oxyanion hole (C133), and one for the residue forming one of the faces of the active site F68; Oceanobacillus iheyensis [Sanchez-Carron 2013]
- drug target (drug resistance mechanism against pyrazinamide due to mutations (Q10P, D12A and G97D)); Mycobacterium tuberculosis [Junaid 2020]
- evolution (nicotinamidases are a family of peptide hydrolases that generally contain a Zn2+ ion); Streptococcus pneumoniae [Ion 2014]
- malfunction (deletion of this gene abolishes nicotinamide deamination activity in crude extracts of Thermus thermophilus and disrupts the NAD+ salvage pathway in Thermus thermophilus. Disruption of the salvage pathway leads to the severe growth retardation at a higher temperature (80°C), owing to the drastic decrease in the intracellular concentrations of NAD+ and NADH); Thermus thermophilus [Taniguchi 2017]
- malfunction (the generation of nicotinamidase null mutants leads to a decrease in NAD+ content, associated with a metabolic shutdown-like phenotype with an extensive lag phase of growth. The null mutants are also unable to establish a sustained infection in a mouse model); Leishmania infantum [Gazanion 2011]
- malfunction (the mutant Yb2DELTApncA shows a similar growth rate but decreased NAD+ quantities in both the exponential and stationary phases in tryptic soy broth culture, compared with the wild-type strain Yb2. In addition, Yb2DELTApncA-infected ducks show much lower bacterial loads in their blood, and no visible histological changes were observed in the heart, liver, and spleen); Riemerella anatipestifer [Wang 2016]
- metabolism (nicotinamidase is a key enzyme in NAD+ metabolism); Streptococcus pneumoniae [Ion 2014]
- metabolism (nicotinamidases catalyze the hydrolysis of nicotinamide to nicotinic acid and ammonia, an important reaction in the NAD+ salvage pathway); Oceanobacillus iheyensis [Sanchez-Carron 2013]
- metabolism (nicotinamide phosphoribosyltransferase, Nampt, the equivalent enzyme in nicotinamide recycling to NAD+ in vertebrates, can functionally substitute for PNC-1); Caenorhabditis elegans [Vrablik 2009]
- metabolism (the enzyme catalyzes the deamination of nicotinamide, which is an important step in the NAD+ salvage pathway. In Mycobacterium tuberculosis the enzyme converts the nicotinamide analogue prodrug pyrazinamide into the bacteriostatic pyrazinoic acid, hence the alternative name, pyrazinamidase, PncA); Acinetobacter baumannii [Fyfe 2009]
- metabolism (the enzyme is involved in the NAD+ salvage pathway); Mycobacterium tuberculosis [Seiner 2010]
- physiological function (Leishmania infantum nicotinamidase is required for late-stage intravectorial development in Phlebotomus perniciosus. Nicotinamide degradation by the parasitic nicotinamidase is important during blood meal digestion and especially for establishing mature infection after blood meal defecation); Leishmania infantum [Gazanion 2012]
- physiological function (Leishmania nicotinamidase is essential for NAD+ production and parasite proliferation); Leishmania infantum [Gazanion 2011]
- physiological function (consistent with its centrality to NAD+ homeostasis, nicotinamidase is essential for viability); Saccharomyces cerevisiae, Streptococcus pneumoniae, Caenorhabditis elegans, Plasmodium falciparum, Borreliella burgdorferi [French 2010a]
- physiological function (key enzyme of the NAD+ salvage pathway); Thermus thermophilus [Taniguchi 2017]
- physiological function (nicotinamidase is a key enzyme in the NAD+ salvage pathway); Riemerella anatipestifer [Wang 2016]
- physiological function (nicotinamidases catalyze the hydrolysis of the amide bond in nicotinamide (NAM) to produce ammonia and nicotinic acid (NA). These enzymes are an essential component of the NAD+ salvage pathway and are implicated in the viability of several pathogenic organisms); uncultured bacterium [Zapata-Perez 2016]
- physiological function (the enzyme is an essential component of the NAD+ salvage pathway); unidentified [Zapata-Perez 2016]
- physiological function (the enzyme is involved in degradation of nicotinamide); Alcaligenes sp. P156 [Hu 2019]

References:
[Pardee 1971] Pardee, B.P. Hyperproduction and purification of nicotinamide deamidase, a microconstitutive enzyme of Escherichia coli (1971), J. Biol. Chem., 246, 6792-6796.
[Tanigawa 1972] Tanigawa, J.; Shimiyama, M.; Dohi, K.; Ueda, I. Purification and properties of nicotinamide deamidase from Flavobacterium peregrinum (1972), J. Biol. Chem., 247, 8036-8042.
[Tanigawa 1980] Tanigawa, Y.; Shimiyama, M.; Ueda, I. Nicotinamide deamidase from Flavobacterium peregrinum (1980), Methods Enzymol., 66, 132-136.
[Yan 1987] Yan, C.; Sloan, D.L. Purification and characterization of nicotinamide deamidase from yeast (1987), J. Biol. Chem., 262, 9082-9087.
[Kgayama 1990] Kgayama, T.; Ohe, T. Purification and properties of an aromatic amidase from Pseudomonas sp. GDI 211 (1990), Agric. Biol. Chem., 54, 2565-2571.
[Hu 2007] Hu, G.; Taylor, A.B.; McAlister-Henn, L.; Hart, P.J. Crystal structure of the yeast nicotinamidase Pnc1p (2007), Arch. Biochem. Biophys., 461, 66-75.
[Zhang 2008] Zhang, H.; Deng, J.Y.; Bi, L.J.; Zhou, Y.F.; Zhang, Z.P.; Zhang, C.G.; Zhang, Y.; Zhang, X.E. Characterization of Mycobacterium tuberculosis nicotinamidase/pyrazinamidase (2008), FEBS J., 275, 753-762.
[Wang 2007] Wang, G.; Pichersky, E. Nicotinamidase participates in the salvage pathway of NAD biosynthesis in Arabidopsis (2007), Plant J., 49, 1020-1029.
[Fyfe 2009] Fyfe, P.; Rao, V.; Zemla, A.; Cameron, S.; Hunter, W. Specificity and mechanism of Acinetobacter baumanii nicotinamidase: Implications for activation of the front-line tuberculosis drug pyrazinamide (2009), Angew. Chem. Int. Ed. Engl., 48, 9176-9179.
[Vrablik 2009] Vrablik, T.L.; Huang, L.; Lange, S.E.; Hanna-Rose, W. Nicotinamidase modulation of NAD+ biosynthesis and nicotinamide levels separately affect reproductive development and cell survival in C. elegans (2009), Development, 136, 3637-3646.
[French 2010a] French, J.B.; Cen, Y.; Vrablik, T.L.; Xu, P.; Allen, E.; Hanna-Rose, W.; Sauve, A.A. Characterization of nicotinamidases: steady state kinetic parameters, classwide inhibition by nicotinaldehydes, and catalytic mechanism (2010), Biochemistry, 49, 10421-10439.
[Seiner 2010] Seiner, D.R.; Hegde, S.S.; Blanchard, J.S. Kinetics and inhibition of nicotinamidase from Mycobacterium tuberculosis (2010), Biochemistry, 49, 9613-9619.
[Smith 2012] Smith, B.C.; Anderson, M.A.; Hoadley, K.A.; Keck, J.L.; Cleland, W.W.; Denu, J.M. Structural and kinetic isotope effect studies of nicotinamidase (Pnc1) from Saccharomyces cerevisiae (2012), Biochemistry, 51, 243-256.
[Gazanion 2012] Gazanion, E.; Seblova, V.; Votypka, J.; Vergnes, B.; Garcia, D.; Volf, P.; Sereno, D. Leishmania infantum nicotinamidase is required for late-stage development in its natural sand fly vector, Phlebotomus perniciosus (2012), Int. J. Parasitol., 42, 323-327.
[Gazanion 2011] Gazanion, E.; Garcia, D.; Silvestre, R.; Gerard, C.; Guichou, J.F.; Labesse, G.; Seveno, M.; Cordeiro-Da-Silva, A.; Ouaissi, A.; Sereno, D.; Vergnes, B. The Leishmania nicotinamidase is essential for NAD+ production and parasite proliferation (2011), Mol. Microbiol., 82, 21-38.
[Stekhanova 2014a] Stekhanova, T.N.; Bezsudnova, E.Y.; Mardanov, A.V.; Osipov, E.M.; Ravin, N.V.; Skryabin, K.G.; Popov, V.O. Nicotinamidase from the thermophilic archaeon Acidilobus saccharovorans: structural and functional characteristics (2014), Biochemistry, 79, 54-61.
[Stekhanova 2014b] Stekhanova, T.N.; Bezsudnova, E.Y.; Mardanov, A.V.; Osipov, E.M.; Ravin, N.V.; Skryabin, K.G.; Popov, V.O. Nicotinamidase from the thermophilic archaeon Acidilobus saccharovorans: structural and functional characteristics (2014), Biochemistry (Moscow), 79, 54-61.
[Ion 2014] Ion, B.F.; Kazim, E.; Gauld, J.W. A multi-scale computational study on the mechanism of Streptococcus pneumoniae nicotinamidase (SpNic) (2014), Molecules, 19, 15735-15753.
[Zhang 2012] Zhang, J.L.; Zheng, Q.C.; Li, Z.Q.; Zhang, H.X. Molecular dynamics simulations suggest ligands binding to nicotinamidase/pyrazinamidase (2012), PLoS ONE, 7, e39546.
[Sanchez-Carron 2013] Sanchez-Carron, G.; Garcia-Garcia, M.I.; Zapata-Perez, R.; Takami, H.; Garcia-Carmona, F.; Sanchez-Ferrer, A. Biochemical and mutational analysis of a novel nicotinamidase from Oceanobacillus iheyensis HTE831 (2013), PLoS ONE, 8, e56727.
[Rueda 2014] Rueda, D.; Sheen, P.; Gilman, R.H.; Bueno, C.; Santos, M.; Pando-Robles, V.; Batista, C.V.; Zimic, M. Nicotinamidase/pyrazinamidase of Mycobacterium tuberculosis forms homo-dimers stabilized by disulfide bonds (2014), Tuberculosis, 94, 644-648.
[Wang 2016] Wang, X.; Liu, B.; Dou, Y.; Fan, H.; Wang, S.; Li, T.; Ding, C.; Yu, S. The Riemerella anatipestifer AS87_01735 gene encodes nicotinamidase PncA, an important virulence factor (2016), Appl. Environ. Microbiol., 82, 5815-5823 .
[Zapata-Perez 2016] Zapata-Perez, R.; Garcia-Saura, A.G.; Jebbar, M.; Golyshin, P.N.; Sanchez-Ferrer, A. Combined whole-cell high-throughput functional screening for identification of new nicotinamidases/pyrazinamidases in metagenomic/polygenomic libraries (2016), Front. Microbiol., 7, 1915 .
[Taniguchi 2017] Taniguchi, H.; Sungwallek, S.; Chotchuang, P.; Okano, K.; Honda, K. A key enzyme of the NAD+ salvage pathway in Thermus thermophilus characterization of nicotinamidase and the impact of its gene deletion at high temperatures (2017), J. Bacteriol., 199, e00359-17 .
[Zapata-Perez 2017] Zapata-Perez, R.; Martinez-Monino, A.B.; Garcia-Saura, A.G.; Cabanes, J.; Takami, H.; Sanchez-Ferrer, A. Biochemical characterization of a new nicotinamidase from an unclassified bacterium thriving in a geothermal water stream microbial mat community (2017), PLoS ONE, 12, e0181561 .
[Hu 2019] Hu, C.; Zhao, S.; Li, K.; Yu, H. Microbial degradation of nicotinamide by a strain Alcaligenes sp. P156 (2019), Sci. Rep., 9, 3647 .
[Junaid 2020] Junaid, M.; Li, C.-D.; Li, J.; Khan, A.; Shujait Ali, S.; Jamal, S.B.; Saud, S.; Ali, A.; Wei, D. Structural insights of catalytic mechanism in mutant pyrazinamidase of Mycobacterium tuberculosis (2020), J. Biomol. Struct. Dyn., 39, 3172-3185.